Adenosylcobalamin biosynthesis in Leptothrix cholodnii (strain ATCC 51168 / LMG 8142 / SP-6) (Leptothrix discophora (strain SP-6))

Class: Cofactor biosynthesis

Member: Cobyric acid synthase, gene cobQ (Lcho_2661), UniProt B1Y856
  Function: Catalyzes amidations at positions B, D, E, and G on adenosylcobyrinic A,C-diamide. NH(2) groups are provided by glutamine, and one molecule of ATP is hydrogenolyzed for each amidation.
  Evidence for the pathway: by sequence model

Sub-pathway: adenosylcobalamin from cob(II)yrinate a,c-diamide
Step 7 of 7: Adenosylcobinamide-GDP ribazoletransferase, gene cobS (Lcho_2659), UniProt B1Y854, EC 2.7.8.26
  alpha-ribazole + adenosylcob(III)inamide-GDP = adenosylcob(III)alamin + GMP + H(+) [RHEA:16049]
  alpha-ribazole 5'-phosphate + adenosylcob(III)inamide-GDP = adenosylcob(III)alamin 5'-phosphate + GMP + H(+) [RHEA:23560]
  Cofactors: Mg(2+)
  Location: Cell inner membrane; Multi-pass membrane protein
  Function: Joins adenosylcobinamide-GDP and alpha-ribazole to generate adenosylcobalamin (Ado-cobalamin). Also synthesizes adenosylcobalamin 5'-phosphate from adenosylcobinamide-GDP and alpha-ribazole 5'-phosphate.
  Evidence for the pathway: by sequence model
